MNXR168993: reaction in the MetaNetX namespace

Reaction: 17beta-hydroxy-5beta-estran-3-one (MNXM150263) + NADP(+) (MNXM5) = 17beta-hydroxyestr-4-en-3-one (MNXM19822) + H(+) (MNXM1) + NADPH (MNXM738702)
Mass and charge balanced.

The same reaction in each source database:
- Rhea 47080: 17beta-hydroxyestr-4-en-3-one + NADPH + H(+) = 17beta-hydroxy-5beta-estran-3-one + NADP(+)
